Mitotic Prometaphase (SBML model, repository ritikadawadi/FOXJ1_CMB) (part 2 of 2)

Organism: Homo sapiens
Annotated as: Reactome R-HSA-68877, GO:0000236

The dissolution of the nuclear membrane marks the beginning of the prometaphase. Kinetochores are created when proteins attach to the centromeres. Microtubules then attach at the kinetochores, and the chromosomes begin to move to the metaphase plate.

- Ac-Cohesin:PDS5:CDCA5:WAPAL:Sister Centromeres:Kinetochores:Microtubules [chromosome, centromeric region]: symbol species_2484819; Reactome R-HSA-2484819; UniProt Q9NTI5 PDS5B; UniProt Q71F23 CENPU; UniProt P49450 CENPA; UniProt A6NHL2 TUBAL3; UniProt Q9BZD4 NUF2; UniProt Q9H853 TUBA4B; UniProt Q9BPU9 B9D2. Derived from a Reactome Complex. Here is Reactomes nested structure for this complex: (Q9NTI5, 2xQ71F23, 2xP49450, 390xA6NHL2, 2xQ9BZD4, 390xQ9H853, 2xQ9BPU9, 2xQ9HBM1, 2xQ8N0S6, 390xQ9NY65, 390xQ3ZCM7, 2xQ15691, 2xQ53HL2, 2xQ13257, 2xP36873, 2xP53350, 2xP55735, 390xQ13885, 2xP49454, 2xP42677, 2xQ9H3R5, 390xP0DPH7, 2xQ562F6, 2xQ92674, 2xP30153, 2xQ7Z460, 2xQ8N2Z9, 390xP0DPH8, 2xP46060, 2xQ96GD4, 2xP52948, 2xQ7L2Z9, 2xO14980, 2xQ9P258, 4xP63167, Q96FF9, 2xQ99661, O60216, 2xO75122, 2xQ9H900, 2xQ96EE3, 4xO43237, 2xQ14008, 2xO43264, 2xQ5FBB7, Q9UQE7, 4xQ14204, 2xQ96BT3, 390xQ71U36, 390xQ6PEY2, 4xQ
- Condensed prophase chromosomes [cytosol]: symbol species_2520882; Reactome R-ALL-2520882. Derived from a Reactome OtherEntity. Entities that we are unable or unwilling to describe in chemical detail and cannot be put in any other class. Can be used to represent complex structures in the cell that take part in a reaction but which we cannot or do not want to define molecularly, e.g. cell membrane, Holliday structure
- EML4 [cytosol]: symbol species_9647741; UniProt Q9HC35 EML4; Reactome R-HSA-9647741; Reactome R-MMU-9647741; Reactome R-RNO-9647741; Reactome R-CFA-9647741; Reactome R-BTA-9647741; Reactome R-SSC-9647741; Reactome R-XTR-9647741. Derived from a Reactome EntityWithAccessionedSequence. This is a protein

Reactions
1. Association of NuMA with microtubules: Mature centrosome enriched in gamma-TURC:p-T2055-NUMA1 homodimer [cytosol] + Microtubule [cytosol] => p-T2055-NUMA1 homodimer:Mature centrosome:nucleated microtubules [cytosol]
   Reactome R-HSA-380316, PMID 11956313, PMID 8907707, PMID 10075938, PMID 9743603
   NuMA can interact with microtubules by direct binding to tubulin. Binding occurs through amino acids 1868-1967 of human NuMA (tail IIA) and appears to play a role in the organization of the spindle poles by stably crosslinking microtubule fibers (Haren and Merdes 2002). While the exact mechanism of microtubule bundling is not known, NuMA has been shown to form large fibrous networks (Saredi et al. 1996, Gueth-Hallonet et al.1998, Harborth et al.1999) apparently as a result of dimerization of the NuMA rod domains followed by association of multiple NuMA dimers through their tail domains.
2. Translocation of NuMA to the centrosomes: p-T2055-NUMA1 homodimer [cytosol] + Mature centrosomes enriched in gamma-TURC complexes [cytosol] => Mature centrosome enriched in gamma-TURC:p-T2055-NUMA1 homodimer [cytosol]
   Reactome R-HSA-380508, PMID 8838651, PMID 7769006, PMID 23921553
   After the nuclear envelope breakdown, phosphorylated NuMA rapidly moves to the centrosomal region (Compton and Luo 1995, Hsu and Yeh 1996, Kotak et al. 2013).
3. Kinetochore assembly: Sister Centromeres:Ac-Cohesin:PDS5:CDCA5:WAPAL [chromosome, centromeric region] + 2 Microtubule-bound kinetochore [cytosol] => Ac-Cohesin:PDS5:CDCA5:WAPAL:Sister Centromeres:Kinetochores:Microtubules [chromosome, centromeric region]
   Reactome R-HSA-2484822, PMID 18097444
   The kinetochore assembly on centromeres of replicated chromosomes is completed by mitotic prometaphase. Some kinetochore components are associated with centromeres throughout the cell cycle while others associate with centromeres during mitosis. The sequential kinetochore assembly and kinetochore dynamics is not shown here. For a review of this process, please refer to Cheeseman and Desai 2008.
4. Dephosphorylation of CK2-modified condensin I: 4 H2O [cytosol] + CK2 Phosphorylated Condensin I [cytosol] => Condensin I [cytosol] + 6 Pi [cytosol]
   catalyst: Unknown Phosphatase [cytosol]
   Reactome R-HSA-2529015, GO:0004721, EC 3.1.3.55, PMID 17066080
   Inhibitory phosphate groups that were added to condensin I subunits by CK2 during interphase have to be removed for full mitotic activation of condensin I (Takemoto et al. 2006). The responsible phosphatase has not been identified.
5. Phosphorylated condensin I promotes condensation of prometaphase chromosomes: Condensed prophase chromosomes [cytosol] => Condensed prometaphase chromosomes [cytosol]
   stimulator: CDK1 Phosphorylated Condensin I [cytosol]
   Reactome R-HSA-2520883, PMID 21498573, PMID 11136719, PMID 9774278, PMID 15146063, PMID 17066080, PMID 15572404
   While condensin II complex (consisting of subunits SMC2, SMC4, NCAPD3, NCAPG2 and NCAPH2), responsible for condensation of chromosomes in prophase (Hirota et al. 2004, Abe et al. 2011), is nuclear, condensin I is cytosolic and gains access to chromosomes only after the nuclear envelope breakdown at the start of prometaphase (Ono et al. 2004). Condensin I, activated by CDK1 phosphorylation (Kimura et al. 1998, Kimura et al. 2001, Takemoto et al. 2006, Murphy et al. 2008), promotes further condensation of chromosomes in prometaphase and metaphase, visible as longitudinal chromosome shortening (Hirota et al. 2004). Besides CDK1-mediated phosphorylation, association of condensin I with chromosomes may be regulated by AURKB (Lipp et al. 2007). In budding yeast, condensin phosphorylation by Cdc2
6. Phosphorylation of cohesin by PLK1 at chromosomal arms: Sister Chromosomal Arms:Ac-Cohesin:PDS5:p-CDCA5:WAPAL [chromosome] + 2 ATP [cytosol] => 2 ADP [cytosol] + Sister Chromosomal Arms:p-STAG2,RAD21-Ac-Cohesin:PDS5:p-CDCA5:WAPAL [chromosome]
   catalyst: p-T210-PLK1 [cytosol]
   Reactome R-HSA-2466068, GO:0007062, GO:0004674, EC 2.7.11.1, EC 2.7.11.28, EC 2.7.11.29, EC 2.7.11.3, EC 2.7.11.9, PMID 11509732, PMID 15737063, PMID 21987589, PMID 11931760, PMID 15241476
   Prior to anaphase onset, sister-chromatids are held together by cohesin complexes. PLK1-dependent phosphorylation of the cohesin subunit STAG2 (SA2) (Hauf et al. 2005) promotes dissociation of cohesins from chromosomal arms in prometaphase (Hauf et al. 2001). Besides phosphorylating STAG2, PLK1 also phosphorylates RAD21 cohesin subunit, but the phosphorylation of RAD21 is not required for the dissociation of cohesin from chromosomal arms in early mitosis (Hauf et al. 2005). There are several potential PLK1 phosphorylation sites in STAG2 and RAD21, but the exact positions of in vivo phosphorylation of STAG2 and RAD21 by PLK1 have not been explicitly established (Hauf et al. 2005). It is likely that the phosphorylation of cohesin-bound CDCA5 (Sororin) by CDK1 creates a docking site for PLK1
7. PLK1 phosphorylates FIRMM at S744: p-S43-FIRRM:p-T210-PLK1 [cytosol] + ATP [cytosol] => p-S43,S744-FIRRM [cytosol] + p-T210-PLK1 [cytosol] + ADP [cytosol]
   catalyst: p-S43-FIRRM:p-T210-PLK1 [cytosol]
   Reactome R-HSA-9853369, GO:0004674, EC 2.7.11.1, EC 2.7.11.28, EC 2.7.11.29, EC 2.7.11.3, EC 2.7.11.9, PMID 34260926
   PLK1 phosphorylates FIRRM (also known as Apolo1 or FLIP or C1orf112) on a conserved serine residue S744, in the PP1 interaction motif KVVSF, thus inhibiting association of FIRRM with PPP1CC. PPP1CC not bound to FIRRM is able to dephosphorylate PLK1 on threonine residue T210, thus inactivating it. As PLK1 also phosphorylates FIRRM on S43, which positively affects FIRRM association with PLK1 and promotes PLK1 kinase activity at kinetochores, it is plausible that PLK1-mediated phosphorylation of FIRRM at S744 succeeds the phosphorylation at S43 and creates a negative feedback loop. This negative feedback loop involving FIRRM, PLK1, and PPP1CC is proposed to fine-tune PLK1 catalytic activity at kinetochores during prometaphase and enable timely segregation of replicated chromosomes during meta
8. CDK1 phosphorylates CDCA5 (Sororin) at centromeres: Ac-Cohesin:PDS5:CDCA5:WAPAL:Sister Centromeres:Kinetochores:Microtubules [chromosome, centromeric region] + 3 ATP [cytosol] => Ac-Cohesin:PDS5:p-CDCA5:WAPAL:Sister Centromeres:Kinetochores:Microtubules [chromosome, centromeric region] + 3 ADP [cytosol]
   catalyst: CCNB1,CCNB2:p-T161-CDK1 [cytosol]
   Reactome R-HSA-2468287, GO:0004693, EC 2.7.11.22, PMID 21987589, PMID 21878504
   Phosphorylation of CDCA5 (Sororin) coincides with dissociation of CDCA5 from chromosomal arms in prometaphase, but phosphorylated CDCA5 persists on centromeres throughout prophase and metaphase. Several serine and threonine residues in CDCA5 are phosphorylated by CDK1 in prometaphase, but only the three sites that perfectly match the CDK1 consensus phosphorylation sequence are shown here - serines S21 and S75 and threonine T159 (Drier et al. 2011, Zhang et al. 2011).
9. FIRRM binds PLK1: FIRRM [cytosol] + p-T210-PLK1 [cytosol] => FIRRM:p-T210-PLK1 [cytosol]
   Reactome R-HSA-9851946, PMID 34260926
   FIRRM (also known as Apolo1, FINGL1-interacting regulator of recombination and mitosis, FLIP or C1orf112) colocalizes with PLK1 to kinetochores during prometaphase. The N-terminus of FIRRM (amino acids 1-176) binds to the C-terminal polo-box domain (PBD) of PLK1 (Xu et al. 2021).
10. Kinetochore capture of astral microtubules: Kinetochore [cytosol] + 15 Microtubule [cytosol] => Microtubule-bound kinetochore [cytosol]
   Reactome R-HSA-375302, PMID 17129783, PMID 17030981, PMID 16622420, PMID 16622419, PMID 18097444, PMID 11553716
   The human kinetochore, is a complex proteinaceous structure that assembles on centromeric DNA and mediates the association of mitotic chromosomes with spindle microtubules in prometaphase. The molecular composition of the human kinetochore is reviewed in detail in Cheeseman et al., 2008. This complex structure is composed of numerous protein complexes and networks including: the constitutive centromere-associated network (CCAN) containing several sub-networks such as (CENP-H, I, K), (CENP-50/U, O, P, Q, R), the KMN network (containing KNL1, the Mis12 complex, and the Ndc80 complex), the chromosomal passenger complex, the mitotic checkpoint complex, the nucleoporin 107-160 complex and the RZZ complex. At prometaphase, following breakdown of the nuclear envelope, the kinetochores of condense
11. PLK1 phosphorylates NUDC: NUDC [nucleoplasm] + 2 ATP [cytosol] => p-S274,S326-NUDC [cytosol] + 2 ADP [cytosol]
   catalyst: p-T210-PLK1 [cytosol]
   Reactome R-HSA-156682, GO:0004674, EC 2.7.11.1, EC 2.7.11.28, EC 2.7.11.29, EC 2.7.11.3, EC 2.7.11.9, PMID 12852857, PMID 12679384, PMID 24069238
   The polo-like kinase PLK1 phosphorylates NUDC on serine residues S274 and S326. PLK1-mediated phosphorylation of NUDC is required for both mitotic spindle formation and cytokinesis (Zhou et al. 2003). Interaction of NUDC with dynactin and dynein complexes is also important for its role in mitosis (Aumais et al. 2003). In interphase cells, NUDC is acetylated on lysine residue K39 by an unknown protein acetyl transferase. Deacetylation of NUDC, possibly by HDAC3, at the beginning of mitosis is required for mitotic progression. The interaction of NUDC with PLK1 does not depend on the acetylation status of NUDC (Chuang et al. 2013).
12. Deacetylation of cohesin: p-Ac-Cohesin:PDS5:WAPAL [cytosol] + 2 CoA-SH [cytosol] => 2 Ac-CoA [cytosol] + p-Cohesin:PDS5:WAPAL [cytosol]
   catalyst: HDAC8 [cytosol]
   Reactome R-HSA-2545253, GO:0004407, EC 3.5.1.98, PMID 22885700
   HDAC8 deacetylates cohesin in prometaphase, after cohesin dissociates from chromosomal arms (Deardorff et al. 2012).
13. FIRRM binds PPP1CC: FIRRM [cytosol] + PPP1CC [cytosol] => FIRRM:PPP1CC [cytosol]
   Reactome R-HSA-9853372, PMID 34260926
   The C-terminus of FIRRM (also known as Apolo1 or FLIP or C1orf112) contains a canonical PP1 docking motif KVVSF and binds to PP1gamma (PPP1CC), inhibiting PPP1CC-mediated dephosphorylation of the PLK1 threonine residue T210. The phosphorylation of the RV[S/T]F motifs is a general mechanism for negative control of the interaction of PP1 with its regulatory proteins. The serine residue S744 in the KVVSF motif of FIRRM is highly conserved among different vertebrate species, but overall is the least conserved residue of the KVVSF motif. Phosphorylation of FIRRM at S744 by PLK1 negatively regulates FIRRM binding to PPP1CC (Xu et al. 2021).
14. EML4 binds to microtubules: EML4 homotrimer [cytosol] + Microtubule [cytosol] => EML4 homotrimer:Microtubule [cytosol]
   inhibitor: p-3S,2T-NEK9: p-S206-NEK6/ p-S195-NEK7 [cytosol]
   Reactome R-HSA-9648017, PMID 16890222, PMID 25740311, PMID 31409757, PMID 17196341
   In interphase cells, EML4 associates with cytosolic microtubules. The interaction involves the N-terminal domain of EML4 (Pollmann et al. 2006). EML4 trimerization is needed for microtubule binding (Richards et al. 2015). EML4 binding stabilizes interphase microtubules (Houtman et al. 2007, Adib et al. 2019).
15. CK2 phosphorylates condensin I subunits: Condensin I [cytosol] + 4 ATP [cytosol] => CK2 Phosphorylated Condensin I [cytosol] + 4 ADP [cytosol]
   catalyst: Casein kinase II [cytosol]
   Reactome R-HSA-2529020, GO:0004674, EC 2.7.11.1, EC 2.7.11.28, EC 2.7.11.29, EC 2.7.11.3, EC 2.7.11.9, PMID 17066080, PMID 14607834
   Protein levels of condensin subunits are constant during the cell cycle. Four subunits, SMC4, NCAPD2, NCAPG and NCAPH, are phosphorylated in interphase cells (Takemoto et al. 2004) by CK2 i.e. casein kinase II (Takemoto et al. 2006). Except for the phosphorylation of NCAPH subunit on serine residue S570, CK2 phosphorylation sites in condensin I subunits have not been identified. Phosphorylation by CK2 inhibits condensin I-mediated introduction of positive supercoils into DNA and chromatin condensation. Mitotic activation of condensin I involves removal of phosphate groups added by CK2 (Takemoto et al. 2006), but the responsible phosphatase has not been identified.
16. Resolution of sister chromatids: Sister Chromosomal Arms:p-STAG2,RAD21-Ac-Cohesin:PDS5:p-CDCA5:WAPAL [chromosome] => p-Ac-Cohesin:PDS5:WAPAL [cytosol] + 2 Sister Chromatid [chromosome] + p-S21,S75,T159-CDCA5 [cytosol]
   Reactome R-HSA-2467794, PMID 19696148, PMID 17113138, PMID 17112726, PMID 21111234, PMID 11509732, PMID 15737063
   Cohesin complexes dissociate from chromosomal arms in prometaphase, leading to sister chromatid resolution. Sister chromatid resolution involves separation of sister chromosomal arms while cohesion at sister centromeres persists (Losada et al. 1998, Hauf et al. 2001, Hauf et al. 2005). Cohesin and CDCA5 (Sororin) simultaneously dissociate from chromosomal arms in prometaphase (Nishiyama et al. 2010, Zhang et al. 2011). This process, triggered by CDK1-mediated phosphorylation of CDCA5 (Dreier et al. 2011, Zhang et al. 2011) and PLK1-mediated phosphorylation of the STAG2 cohesin subunit (Hauf et al. 2005), is controlled by WAPAL (Gandhi et al. 2006, Kueng et al. 2006, Shintomi and Hirano 2009). WAPAL controls cohesion of sister chromatids likely through competing with CDCA5 for binding to co
17. PPP1CC dephosphorylates PLK1: H2O [cytosol] + p-T210-PLK1 [cytosol] => PLK1 [cytosol] + Pi [cytosol]
   catalyst: PPP1CC [cytosol]
   inhibitor: FIRRM:PPP1CC [cytosol]
   Reactome R-HSA-9853385, GO:0004722, EC 3.1.3.16, PMID 34260926
   PP1gamma (PPP1CC), a kinetochore component, dephosphorylates PLK1 at threonine residue T210 in a time-dependent manner. PPP1CC-mediated dephosphorylation of p-T210-PLK1 is attenuated by binding of FIRMM (also known as Apolo1 or FLIP) to PPP1CC (Xu et al. 2021).
18. EML4 recruits NUDC to mitotic spindle: p-S274,S326-NUDC [cytosol] + Microtubule-bound kinetochore [cytosol] + EML4 homotrimer [cytosol] => p-S274,S326-NUDC:EML4 homotrimer:Microtubule-bound kinetochore [spindle]
   Reactome R-HSA-9648114, PMID 25789526, PMID 31409757
   EML4 binds to NUDC and recruits it to the kinetochores of the mitotic spindle. The interaction involves the WD40 repeats of EML4 and the C-terminus of NUDC (Chen et al. 2015). Knockdown of EML4 produces similar mitotic defects as the knockdown of NUDC. The knockdown of either of these two genes frequently results in post-mitotic cell death, due to activation of the mitotic spindle checkpoint (Chen et al. 2015, Adib et al. 2019). It is uncertain if PLK1-mediated phosphorylation of NUDC precedes its binding to EML4.
19. CDK1 phosphorylates CDCA5 (Sororin) at chromosomal arms: 3 ATP [cytosol] + Sister Chromosomal Arms:Ac-Cohesin:PDS5:CDCA5:WAPAL [chromosome] => Sister Chromosomal Arms:Ac-Cohesin:PDS5:p-CDCA5:WAPAL [chromosome] + 3 ADP [cytosol]
   catalyst: CCNB1,CCNB2:p-T161-CDK1 [cytosol]
   Reactome R-HSA-2468293, GO:0004693, EC 2.7.11.22, PMID 21987589, PMID 21878504
   Phosphorylation of CDCA5 (Sororin) coincides with dissociation of CDCA5 from chromosomal arms in prometaphase. Several serine and threonine residues in CDCA5 are phosphorylated by CDK1 in prometaphase, but only the three sites that perfectly match the CDK1 consensus phosphorylation sequence are shown here - serines S21 and S75 and threonine T159 (Drier et al. 2011, Zhang et al. 2011).
20. Phosphorylation of cohesin by PLK1 at centromeres: Ac-Cohesin:PDS5:p-CDCA5:WAPAL:Sister Centromeres:Kinetochores:Microtubules [chromosome, centromeric region] + 2 ATP [cytosol] => 2 ADP [cytosol] + p-STAG2,RAD21-Ac-Cohesin:PDS5:p-CDCA5:WAPAL:Sister Centromeres:Kinetochores:Microtubules [chromosome, centromeric region]
   catalyst: p-T210-PLK1 [cytosol]
   Reactome R-HSA-1638803, GO:0007062, GO:0004674, EC 2.7.11.1, EC 2.7.11.28, EC 2.7.11.29, EC 2.7.11.3, EC 2.7.11.9, PMID 11509732, PMID 15737063, PMID 16541025
   Prior to anaphase onset, sister-chromatids are held together by cohesin complexes distributed along chromosomal arms and at centromeres. In prometaphase, PLK1, likely recruited to cohesin complexes by binding to CDK1-phosphorylated CDCA5 (Sororin) (Zhang et al. 2011), phosphorylates cohesin subunits STAG2 (SA2) and RAD21 (Hauf et al. 2005). PLK1-mediated phosphorylation of cohesin subunits at centromeres is counteracted by the phosphatase activity of PP2A complex (containing the regulatory subunit B56 i.e. PPP2R5), which is recruited to the kinetochore by shugoshin proteins, SGOL1 and SGOL2 (Kitajima et al. 2006). Therefore, while cohesin complexes dissociate from chromosomal arms in prometaphase (Hauf et al. 2001), they remain bound to centromeres until anaphase onset (Hauf et al. 2001, H
21. NEK6 and NEK7 phosphorylate EML4: 6 ATP [cytosol] + EML4 homotrimer [cytosol] => p-S,T-EML4 homotrimer [cytosol] + 6 ADP [cytosol]
   catalyst: p-3S,2T-NEK9: p-S206-NEK6/ p-S195-NEK7 [cytosol]
   Reactome R-HSA-9648089, GO:0004674, EC 2.7.11.1, EC 2.7.11.28, EC 2.7.11.29, EC 2.7.11.3, EC 2.7.11.9, PMID 16890222, PMID 31409757
   At mitotic entry, EML4 undergoes phosphorylation on serine and/or threonine residues (Pollmann et al. 2006). NEK6 and NEK7 serine/threonine kinases phosphorylate EML4 at evolutionarily conserved serine residues S144 and S146. Phosphorylation of EML4 at S144 and S146 reduces the affinity of EML4 for microtubules, leading to an increase in microtubule instability that is necessary for the assembly of a dynamic mitotic spindle and successful segregation of duplicated chromosomes (Adib et al. 2019).
22. EML4 trimerizes: 3 EML4 [cytosol] => EML4 homotrimer [cytosol]
   Reactome R-HSA-9647746, PMID 25740311
   EML4, a microtubule binding protein involved in mitotic spindle formation, forms homotrimers. Trimerization involves the trimerization domain (TD) and the basic region of EML4 and is necessary for its association with the microtubules (Richards et al. 2015). Heterotrimerization of EML4 with other EML family members has not been examined.
23. PLK1 phosphorylates FIRRM at S43: FIRRM:p-T210-PLK1 [cytosol] + ATP [cytosol] => p-S43-FIRRM:p-T210-PLK1 [cytosol] + ADP [cytosol]
   catalyst: FIRRM:p-T210-PLK1 [cytosol]
   Reactome R-HSA-9851972, GO:0004674, EC 2.7.11.1, EC 2.7.11.28, EC 2.7.11.29, EC 2.7.11.3, EC 2.7.11.9, PMID 34260926
   PLK1 phosphorylates FIRRM (also known as Apolo1 or FLIP) at serine residue S43, which increases the binding affinity of FIRRM for PLK1 (Xu et al. 2021).
24. CDK1 phosphorylates condensin I: Condensin I [cytosol] + 6 ATP [cytosol] => 6 ADP [cytosol] + CDK1 Phosphorylated Condensin I [cytosol]
   catalyst: CCNB1,CCNB2:p-T161-CDK1 [cytosol]
   Reactome R-HSA-2514854, GO:0004693, EC 2.7.11.22, PMID 11136719, PMID 17066080, PMID 9774278, PMID 18977199
   CDK1 (CDC2) in complex with CCNB (cyclin B) phosphorylates condensin I subunits NCAPD2, NCAPG and NCAPH in mitosis (Kimura et al. 2001, Takemoto et al. 2006), but other mitotic kinases may also be involved. CDK1 phosphorylation sites in NCAPH have not been established. NCAPD2 threonine residues T1339, T1384 and T1389 are inferred to be phosphorylated by CDK1 based on homologues sites in Xenopus laevis Ncapd2 (Kimura et al. 1998). NCAPG threonine residues T308 and T332 are phosphorylated by CDK1 in vitro and functionally important. The functional importance of threonine T931, also phosphorylated by CDK1 in vitro, has not been demonstrated (Murphy et al. 2008). Phosphorylation by CDK1 is required for mitotic activation of condensin I and promotes chromosomal binding, introduction of positive
25. PP2A-B56 dephosphorylates centromeric cohesin: H2O [cytosol] + p-STAG2,RAD21-Ac-Cohesin:PDS5:p-CDCA5:WAPAL:Sister Centromeres:Kinetochores:Microtubules [chromosome, centromeric region] => p-RAD21-Ac-Cohesin:PDS5:p-CDCA5:WAPAL:Sister Centromeres:Kinetochores:Microtubules [chromosome, centromeric region] + Pi [cytosol]
   catalyst: p-STAG2,RAD21-Ac-Cohesin:PDS5:p-CDCA5:WAPAL:Sister Centromeres:Kinetochores:Microtubules [chromosome, centromeric region]
   Reactome R-HSA-1638821, GO:0004722, EC 3.1.3.16, PMID 16541025, PMID 14730319, PMID 15723797, PMID 15339662, PMID 15737063, PMID 18097444
   PLK1-mediated phosphorylation of the STAG2 subunit of centromeric cohesin (Hauf et al. 2005) is counteracted by the kinetochore PP2A phosphatase, containing the 56 kDa regulatory B subunit (PP2A-B56 i.e. PP2A-PPP2R5). PP2A-B56 is recruited to the centromeric cohesin complex by shugoshin proteins (SGOL1 and SGOL2) (Kitajima et al. 2006), which are also kinetochore constituents (Cheeseman and Desai 2008). SGOL1 localization to centromeres is sustained by the interaction with histone H2A possessing the phosphorylation of T120 which is introduced by the protein kinase BUB1, and heterochromatin protein HP1 (Kitajima et al. 2005, Kawashima et al. 2010, Yamagishi et al. 2008). Shugoshin- and PP2A-B56-regulated dephosphorylation of centromeric STAG2 ensures that the cohesin complex remains bound t